Organism: Mus musculus
Source: CORUM
Cell line: striated muscle
Purification: coimmunoprecipitation
Reference: PMID 12189167

Subunits (4):
- Sgcd (sarcoglycan, delta (dystrophin-associated glycoprotein)): Delta-sarcoglycan
- Sgcg (sarcoglycan, gamma (dystrophin-associated glycoprotein)): Gamma-sarcoglycan
- Sgcz (sarcoglycan zeta): Zeta-sarcoglycan
- Sgcb (sarcoglycan, beta (dystrophin-associated glycoprotein)): Beta-sarcoglycan

Complex: Skeletal muscle sarcoglycan complex SGC, beta-gamma-delta-zeta
The authors demonstrate that zeta-sarcoglycan is an integral component of the sarcoglycan complex and, as such, is important in the pathogenesis of muscular dystrophy.
Functions: striated muscle contraction; skeletal muscle tissue development; striated muscle tissue development
Disease: Sarcoglycan complex (SGC) is involved in muscular dystrophy and cardiomyopathy (PMID:15117830).
